Automatic matches of the figure's words to Homo sapiens gene names (unchecked): ACE2, ADAM17, TMPRSS2

Caption: SARS-CoV-2 viral entry to host cell pathway. The SARS-CoV-2 virus attaches to host cell surfaces via specific receptors, ACE2 and CD147, via spike protein (S1) projecting from the viral envelope. The spike protein first has to be “primed” by proteolytic cleavage by TMPRRS2 which can also cleave ACE2 resulting in shedding of the ectodomain. In contrast to TMPRSS2, which facilitates virus binding, ACE2 can also be cleaved by ADAM17, which prevents viral binding and results in shedding of the ACE2 ectodomain that can still bind to SARS-CoV-2 and act as a decoy receptor reducing viral infection. The entry of the virus is facilitated by the protein chaperone, GRP78 that also binds to the spike protein. Metabolic stress in the host cell results in upregulation of GRP78 and its translocation to the cell surface. On the cell surface ACE2, CD147, GRP78, TMPRSS2, and ADAM17 all cluster within organized cholesterol-rich domains called lipid rafts and together can enable viral entry via endocytosis. Viral replication within the cell can also be facilitated by GRP78.
Paper: Obesity, Diabetes and COVID-19: An Infectious Disease Spreading From the East Collides With the Consequences of an Unhealthy Western Lifestyle. Jeff M. P. Holly, et al. Front Endocrinol (Lausanne). 2020;11:582870. PMC7527410, F1
Pathway figure: SARS-CoV-2 viral entry to host cell pathway
